Anthralin (USP)
KEGG drug D00233
Also called: Dithranol (INN); Anthraderm (TN)

[Properties]
* Formula: C14H10O3
* Exact mass: 226.063
* Mol weight: 226.2274

[Efficacy]
* Antipsoriatic

[Diseases]
* Plaque psoriasis

[Classification]
* Anatomical Therapeutic Chemical (ATC) classification > D DERMATOLOGICALS > D05 ANTIPSORIATICS > D05A ANTIPSORIATICS FOR TOPICAL USE > D05AC Antracen derivatives > D05AC01 Dithranol

[Comment]
* See C06831 (tautomer)
* Antracen derivative
* Same as: C06831
* ATC code: D05AC01

[Cross-references]
* CAS: 1143-38-0 480-22-8
* PubChem: 7847300
* ChEBI: 37510
* LigandBox: D00233
* NIKKAJI: J5.223J J5.224H
